4-Hydroxymethylsalicylaldehyde + NAD+ + H2O <=> 4-Hydroxymethylsalicylate + NADH + H+
KEGG reaction R06935

[Equation]
4-Hydroxymethylsalicylaldehyde + NAD+ + H2O <=> 4-Hydroxymethylsalicylate + NADH + H+

[Compounds]
- H2O (C00001, H2O)
- NAD+ (C00003, C21H28N7O14P2)
- NADH (C00004, C21H29N7O14P2)
- H+ (C00080, H)
- 4-Hydroxymethylsalicylaldehyde (C14108, C8H8O3)
- 4-Hydroxymethylsalicylate (C14109, C8H8O4)

[Substrate-product pairs]
- NAD+ / NADH (RC00001)
- 4-Hydroxymethylsalicylaldehyde / 4-Hydroxymethylsalicylate (RC00075)

[Pathways]
- Naphthalene degradation (map00626)
- Microbial metabolism in diverse environments (map01120)

[Enzymes]
- (EC 1.2.1.-)

[Comment]
- 4-hydroxymethylsalicyaldehyde dehydrogenase
